dehydroglyasperin D
Homo sapiens, Comparative Toxicogenomics Database, MeSH C551630

Dehydroglyasperin D binds to protein:
- PPARG (PMID 14608046)
